Automatic matches of the figure's words to Homo sapiens gene names (unchecked): LAT, BCR, SYK, LYN, EGFR, TH, TIRAP, TNF, MEF2C, CD4, 100187907, LAP, BAD, TRA, RHOA, IL4, C2, CS, CD14, GAL

Caption: Kyoto Encyclopedia of Genes and Genomes pathway created using ‘IL-1β’ as a key word. (A) Molecular map describing the responses triggered in the NF-κB pathway. (B) Molecular map describing the responses triggered in the MAPK signaling pathway. (C) Molecular map describing the responses triggered in the Toll-like receptor signaling pathway. (D) Molecular map describing the responses triggered in the apoptosis signaling pathway. (E) Molecular map describing the responses triggered in the pertussis signaling pathway. (F) Molecular map describing the responses triggered in the legionellosis signaling pathway. IL, interleukin, NF-κB, nuclear factor kappa B; MAPK, mitogen-activated protein kinase. Activation is reflected as a straight arrow and inhibition is reflected as an inverse ‘T’ shape. Indirect activation is reflected as a dotted arrow and indirect inhibition is reflected as a dotted inverted ‘T’ shape. Dissociation is reflected as equal lines and a missing interaction is reflected as a half arrow. The round-edged rectangle represents a membrane receptor and diamond shapes represent phosphorylation. The ‘V’ shape represents similarities with factors in . The hexagon represents factors found in , the ellipse with white color represents factors found in and the octagon represents factors found in both . Round-edged rectangles with white color indicate that both membrane receptor and be found in and dotted round-edged rectangles indicated that both membrane receptor and be found in . White dotted round-edged rectangles indicate that both membrane receptor and is found in . Overlapping shapes represent a complex.
Paper: Exploring the association between interleukin-1β and its interacting proteins in Alzheimer’s disease. LUSHUANG XIE, et al. Mol Med Rep. 2015 May;11(5):3219-3228. PMC4368090, Figure 3
Pathway figure: Interleukin-1B and its interacting proteins in Alzheimer’s disease.
